ATP5D: innate immunity interactions
Curated in InnateDB. Organism: Homo sapiens.

- ATP5D interacts with CDK2 (physical association). coimmunoprecipitation, embryonic stem cell line, PMID 21319273; affinity chromatography technology, PMID 21319273
- LGALS3 interacts with ATP5D (physical association). coimmunoprecipitation, colorectal cancer cell line, PMID 19016746